Pathway figure: SLC44A2 mediates the VSMC phenotypic switch in aortic aneurysm
Paper: SLC44A2-mediated phenotypic switch of vascular smooth muscle cells contributes to aortic aneurysm. Mengen Xing, et al. J Clin Invest. 2024 Aug 15;134(16). PMC11324288, F1
Text mining of the figure suggests these Homo sapiens genes: LAP, ITGB3, NRP1, SLC44A2, SMAD3, SMAD2, ACTA2, TAGLN, KLF4, RUNX1

Caption: (A) The switch from a contractile to a synthetic state is crucial for the development and progression of aortic aneurysm. SLC44A2 functions as a scaffolding protein that regulates the TGF-β/SMAD signaling pathway by forming a complex with NRP1 and ITGB3. This complex facilitates the release of activated TGF-β from latent TGF-β (latency-associated peptide [LAP]), which then binds to TGF-β receptors (TGFBRs) on the cell membrane, initiating the downstream phosphorylation of SMAD2/3. p-SMAD2/3 then translocates into the nucleus, where it regulates the expression of contractile markers ACTA2 and TAGLN, or synthetic markers KLF4 and OPN, associated with the VSMC phenotypic switch. SLC44A2 deficiency induced by siSLC44A2 disrupts the association between NRP1 and ITGB3, reduces the levels of TGF-β and p-SMAD2, and promotes the expression of synthetic VSMC markers KLF4 and OPN, while suppressing contractile VSMC markers ACTA2 and TAGLN, further contributing to the pathogenesis of aortic aneurysm. (B) RUNX1 acts as a key regulator of SLC44A2 by binding to the SLC44A2 promoter region and transcriptionally activating SLC44A2 gene expression. Lenalidomide (LEN), an activator of RUNX1, enhances SLC44A2 expression, boosting the SLC44A2/NRP1/ITGB3/TGF-β/SMAD signaling pathway. This promotes the expression of VSMC contractile markers ACTA2 and TAGLN, and represses synthetic VSMC markers KLF4 and OPN, inhibiting the phenotypic switching of VSMCs from a contractile to a synthetic state, ultimately suppressing the development of aortic aneurysm
